geranyl 6-O-beta-D-xylopyranosyl-beta-D-glucopyranoside (cpd35859) in ModelSEED biochemistry

formula C21H36O10, charge 0, mass 448.509; SMILES CC(C)=CCC/C(C)=C/CO[C@@H]1O[C@H](CO[C@@H]2OC[C@@H](O)[C@H](O)[C@H]2O)[C@@H](O)[C@H](O)[C@H]1O; InChIKey IEGFOTASSBZIBZ-QLPUMLPOSA-N

Synonyms: geranyl beta-primeveroside

MetaCyc CPD-14731

Formed in:
- UDP-xylose + geranyl beta-D-glucopyranoside <=> UDP + H+ + geranyl 6-O-beta-D-xylopyranosyl-beta-D-glucopyranoside (rxn40942)
Consumed in:
- H2O + geranyl 6-O-beta-D-xylopyranosyl-beta-D-glucopyranoside <=> Geraniol + beta-Primeverose (rxn47740)